Reactions and enzymes of one metabolic pathway
- UDP-N-acetylglucosamine-undecaprenyl-phosphate N-acetylglucosaminephosphotransferase (EC 2.7.8.33) [Escherichia coli K-12 wecA; Bacillus subtilis subsp. subtilis str. 168 tagO]: UDP-N-acetyl-alpha-D-glucosamine + ditrans,octacis-undecaprenyl phosphate = UMP + N-acetyl-alpha-D-glucosaminyl-diphospho-ditrans,octacis-undecaprenol
   note: natural substrates
   ids: KEGG R08856; MetaCyc GLCNACPTRANS-RXN; BRENDA BR49478
-  (EC 2.4.1): GDP-beta-L-fucose + alpha-D-GalNAc-PP-Und = GDP + alpha-L-Fuc-(1rarr3)-alpha-D-GalNAc-PP-Und + H+
   note: natural substrates
   ids: MetaCyc RXN-21932
-  (EC 2.4.1): GDP-alpha-D-mannose + alpha-L-Fuc-(1rarr3)-alpha-D-GalNAc-PP-Und = GDP + alpha-D-Man-(1rarr3)-alpha-L-Fuc-(1rarr3)-alpha-D-GalNAc-PP-Und + H+
   note: natural substrates
   ids: MetaCyc RXN-21933
-  (EC 2.4.1): dTDP-3-acetamido-3,6-dideoxy-alpha-D-glucopyranose + alpha-D-Man-(1rarr3)-alpha-L-Fuc-(1rarr3)-alpha-D-GalNAc-PP-Und = dTDP + alpha-D-Qui3NAc-(1rarr3)-alpha-D-Man-(1rarr3)-alpha-L-Fuc-(1rarr3)-alpha-D-GalNAc-PP-Und + H+
   note: natural substrates
   ids: MetaCyc RXN-21956
- N-acetyl-alpha-D-glucosaminyl-diphospho-ditrans,octacis-undecaprenol 4-epimerase (EC 5.1.3.26): N-acetyl-alpha-D-glucosaminyl-diphospho-ditrans,octacis-undecaprenol = N-acetyl-alpha-D-galactosaminyl-diphospho-ditrans,octacis-undecaprenol
   note: natural substrates
   ids: MetaCyc RXN-14572; BRENDA BR50723
- no enzyme assigned: alpha-D-Qui3NAc-(1rarr3)-alpha-D-Man-(1rarr3)-alpha-L-Fuc-(1rarr3)-alpha-D-GalNAc-PP-Und + H+ = alpha-D-Qui3NAc-(1rarr3)-alpha-D-Man-(1rarr3)-alpha-L-Fuc-(1rarr3)-alpha-D-GalNAc-PP-Und + H+
   note: natural substrates
   ids: MetaCyc RXN-22190
-  (EC 2.4.99): alpha-D-Qui3NAc-(1rarr3)-alpha-D-Man-(1rarr3)-alpha-L-Fuc-(1rarr3)-alpha-D-GalNAc-PP-Und = Salmonella enterica serotype O:39 O antigen + di-trans,octa-cis-undecaprenyl diphosphate + H+
   note: natural substrates, protein
   ids: MetaCyc RXN-22191
Gene names in square brackets are Swiss-Prot proteins with that EC number.

Pathway: Salmonella enterica serotype O:39 O antigen biosynthesis (MetaCyc pathway; reactions matched in BKMS-react)